Pathway figure: Mitochondria-derived veisicle formation and divergent fates
Paper: Mitochondrial Transfer: From Bench to Bedside. Gentaro Ikeda, et al. Circ Res. 2026 Apr 10;138(8). PMC13182995, F2
Candidate Homo sapiens genes, from OCR of the figure and alias matching: VPS35, PINK1, SNX9, CENPF, SNAR-E

Caption: Mitochondria-derived vesicles (MDVs) are generated through multiple pathways to maintain mitochondrial and cellular homeostasis. Under mild oxidative or metabolic stress, localized mitochondrial damage triggers PINK1/Parkin-dependent MDV formation, leading to the selective sequestration of oxidized or depolarized mitochondrial components. These MDVs are trafficked to late endosomes and lysosomes for degradation. In parallel, under basal or adaptive conditions, OPA1- and SNX9-dependent MDVs containing functional mitochondrial components are incorporated into multivesicular bodies (MVBs) and released extracellularly for the Rescue by Replenish. Together, these distinct routes represent a dual mitochondrial quality-control system: lysosomal degradation of damaged cargo and extracellular release of functional mitochondria for intercellular communication. MDVs derived from damaged mitochondria are preferentially targeted to lysosomes for degradation. Lysosomal inhibition enhances the secretion of EV-mito, which originate from MVBs and are released independently of autophagy. Deletion of Rab7, a key endolysosomal GTPase, markedly increases the secretion of ubiquitin-rich EVs containing mitochondrial cargo in cultured cells and mouse hearts. Illustration credit: Sceyence Studios
